PCDHB7: pathway-derived functional interactions
Reactome functional interaction network. Organism: Homo sapiens.

- PCDHB7 is acted on by [catalysis, same complex, shared input] CTNNB1.
- PCDHB7 is functionally linked, without direction, to [same complex, shared input] ACTA1, ACTA2, ACTB, ACTBL2, ACTC1, ACTG1, ACTG2, CTNNA2.
- PCDHB7 is functionally linked, without direction, to [same complex] CTNNA1, CTNNA3, CTNNAL1.
- PCDHB7 is functionally linked, without direction, to [shared input] CDH1, CDH10, CDH11, CDH12, CDH13, CDH15, CDH16, CDH17, CDH18, CDH19, CDH20, CDH22, CDH23, CDH24, CDH3, CDH4, CDH5, CDH6, CDH7, CDH8, CDH9, CDHR1, CDHR2, CELSR1, CELSR2, CELSR3, DCHS1, FAT1, FAT2, PCDH1, PCDH10, PCDH11X, PCDH11Y, PCDH12, PCDH15, PCDH20, PCDH7, PCDH8, PCDH9, PCDHA1, PCDHA10, PCDHA11, PCDHA12, PCDHA13, PCDHA2, PCDHA3, PCDHA4, PCDHA5, PCDHA6, PCDHA7, PCDHA8, PCDHA9, PCDHAC1, PCDHAC2, PCDHB1, PCDHB10, PCDHB11, PCDHB12, PCDHB13, PCDHB14, PCDHB15, PCDHB16, PCDHB2, PCDHB3, PCDHB4, PCDHB5, PCDHB6, PCDHB8, PCDHGA1, PCDHGA10, PCDHGA11, PCDHGA12, PCDHGA2, PCDHGA3, PCDHGA5, PCDHGA6, PCDHGA7, PCDHGA8, PCDHGB1, PCDHGB2, PCDHGB4, PCDHGB6, PCDHGB7, PCDHGC3, PCDHGC4, PCDHGC5.